A mathematical model


Rules and equations
- Bfree0 = Btot - BCO20
- AlphaO2pl37 = (1 - ((rhoplasm - rhoH2O) / rhoH2O)^0.497 * 0.59) * 0.229328 * 0.0328 + 0.0163
- AlphaO2sal37 = (1 - ((rhosaline - rhoH2O) / rhoH2O)^0.497 * 0.59) * 0.229328 * 0.0328 + 0.0163
- AlphaO2w37 = 1 * 0.229328 * 0.0328 + 0.0163
- AlphaCO2pl37 = (1 - ((rhoplasm - rhoH2O) / rhoH2O)^0.877 * 2.256) * 0.564742
- AlphaCO2sal37 = (1 - ((rhosaline - rhoH2O) / rhoH2O)^0.877 * 2.256) * 0.564742
- alphaCO2w37M_mmHg = AlphaCO2w37 / (R * 310 * 1)
- CO2_gasConcPermmHgRatio = 1 / (R * 310 * 1)
- pCO2w = CO2w / alphaCO2w37M_mmHg * 0.001
- d(pCO2alv)/dt = PSalvCO2 * (pCO2w - pCO2alv) / V2
- QCO2molV1 = AlphaCO2w37 * pCO2w / atm1 * V1 / (310 * 22400) * 273
- QCO2molAlv = V2 * pCO2alv / atm1 / (310 * 22400) * 273
- d(CO2w)/dt = PSalvCO2 * (CO2w / alphaCO2w37M_mmHg - pCO2alv * 1000) * alphaCO2w37M_mmHg / (V1 * AlphaCO2w37) * (-1) + koffB * BCO2w - konB * CO2w * Bfree
- CO2alv = pCO2alv * CO2_gasConcPermmHgRatio * 1000
- Qtot = QCO2molV1 + QCO2molAlv + BCO2w * V1 * 1e-06
- Bfree = Btot - BCO2w
- d(BCO2w)/dt = konB * CO2w * Bfree - koffB * BCO2w
- tau = PSalvCO2 * (V1 * AlphaCO2w37 + V2) / (V1 * V2 * AlphaCO2w37)
- coeff = 1 / (V1 * AlphaCO2w37 + V2)
- koffB = KdB * konB
- pCO2wAnalytical = coeff * (pCO2alv0 * V2 + pCO2w0 * V1 * AlphaCO2w37 + V2 * (pCO2w0 - pCO2alv0) * exp(time * tau * (-1)))

Parameters
pCO2alv mmHg; R = 62.3636 L*mmHg/(K*mole); Btot = 1 mM; rhoplasm = 1.02 g/ml; atm1 = 760 mmHg; pCO2alv0 = 10 mmHg; PSalvCO2 = 10 ml/s; AlphaCO2w37 = 0.564742; V2 = 1 ml; V1 = 0.05 ml; rhoH2O = 0.99332 g/ml; BCO20 = 0.5 mM
konB = 1 1/(mM*s); BCO2w mM; pCO2w0 = 50 mmHg; CO2w mM; KdB = 1 mM; rhosaline = 0.99933 g/ml

Initial assignments
- pCO2alv = pCO2alv0
- CO2w = pCO2w0 * alphaCO2w37M_mmHg * 1000
- BCO2w = BCO20

This is AlvCapExchBind_0 (Physiome JSim model).



MODEL NUMBER: 0432 MODEL NAME: AlvCapExchBind SHORT DESCRIPTION: Models two compartments, fluid and air, for a soluble gas passively exchanging between the volumes, V1 liquid, V2 air, with a binding site in V1, forming a closed system. Assumes constant volumes, dry air. Simple model of alveolar-capillary gas exchange. Analytical solution using solubility coefficient in terms of M/mmHg instead of ml CO2 per ml water: real tau(t) sec^-1; tau = PSalvCO2*(V1* (alphaCO2w37M_mmHg/CO2_gasConcPermmHgRatio)+V2)/(V1*V2* (alphaCO2w37M_mmHg/CO2_gasConcPermmHgRatio)) ; real coeff(t)= (1/(V1* (alphaCO2w37M_mmHg/CO2_gasConcPermmHgRatio)+V2)); real pCO2wAnalytical(t) mmHg; pCO2wAnalytical = coeff*(pCO2alv0*V2+pCO2w0*V1* (alphaCO2w37M_mmHg/CO2_gasConcPermmHgRatio)+ V2*(pCO2w0-pCO2alv0)*exp(-t*tau)); END OF MODEL DIAGRAM: ________________________ | | | | V1 | V2 | | water <-> gas | | B<->BCO2 | | |___________|__________|
DETAILED DESCRIPTION: Simple two compartment model of gas exchange between fluid and gas compartments with binding of gas in water compartment. Emphasis is on mass exchange as the mass flux of gas across a phase boundary can be confusing. For this model the compartment volumes and temperature are held constant and the system is closed so that the total mass in the system is constant.
Amount of CO2 in water compartment = QCO2cap (mol) = CCO2 (mmoles/ml) * VolWater (ml) Amount of CO2 in air compartment = QCO2air (mol) = pCO2 (mmHg) * VolAir (ml)* (pCO2/760)/(22400 ml/mol) Example for water with pCO2 of 50 mmHg: Amount Q for CO2 in H2O at 37C (or 310K) = = AlphaCO2w37 (ml/ml)* (50/760) / 22400
STP O2 and CO2 Solubility Equations from Christmas 2017 Eq 4a and 4b: Christmas KM and Bassingthwaighte JB. Equations for O2 and CO2 solubilities in saline and plasma: Combining temperature and density dependences. J Appl Physiol 122: 1313-1320, 2017.
SHORTCOMINGS/GENERAL COMMENTS: NEXT STEPS: 1. Account for volume change in Alv Air with fluxes, change of temp, shift in sol 2. Account for bicarb buffering in plasma or saline 3. Account for CO2 binding to Hb at varied pO2 levels. 4. Show Hb dissoc curves for CO2 and O2 5. Show any shift in Kd for O2 caused by CO2 binding to Hb
KEY WORDS: gas exchange, Compartment model, ODE, carbon dioxide, oxygen, gas solubilty, mass balance, alveolus, lung, Cardiac grid, binding, tutorial
REFERENCES: Christmas KM and Bassingthwaighte JB. Equations for O2 and CO2 solubilities in saline and plasma: Combining temperature and density dependences. J Appl Physiol 122: 1313-1320, 2017.
Dash RK and Bassingthwaighte JB. Erratum to: Blood HbO2 and HbCO2 dissociation curves at varied O2, CO2, pH, 2,3-DPG and Temperature Levels. Ann Biomed Eng 38(4): 1683-1701, DOI: 10.1007/s10439-010-9948-y PMC2862600, 2010
Hills BA, Gas Transfer in the Lung (Book), Cambridge University Press, London, 1974
Comroe J, Lung (Book), YEAR BOOK MEDICAL, Second Edition edition (1965)
Lung and compartmental tutorials: https://www.physiome.org/Models/tutorial.html
REVISION HISTORY: Original Author : JBB Date: 21aug2019 Revised by: BEJ Date:28aug2019: Added binding to water compartment.
When citing JSim please use this reference: Butterworth E, Jardine BE, Raymond GM, Neal ML, Bassingthwaighte JB. JSim, an open-source modeling system for data analysis [v3; ref status: indexed, http://f1000r.es/3n0] F1000Research 2014, 2:288 (doi: 10.12688/f1000research.2-288.v3)